Glycogen biosynthesis in Mycobacterium sp. (strain MCS)

Class: Glycan biosynthesis

Member: 1,4-alpha-glucan branching enzyme GlgB, gene glgB (Mmcs_3861), UniProt Q1B568, EC 2.4.1.18
  Transfers a segment of a (1->4)-alpha-D-glucan chain to a primary hydroxy group in a similar glucan chain.
  Evidence for the pathway: by sequence model
Member: Glucose-1-phosphate adenylyltransferase, gene glgC (Mmcs_4000), UniProt Q1B4S9, EC 2.7.7.27
  alpha-D-glucose 1-phosphate + ATP + H(+) = ADP-alpha-D-glucose + diphosphate [RHEA:12120]
  Function: Involved in the biosynthesis of ADP-glucose, a building block, required in the biosynthesis of maltose-1-phosphate (M1P) and in the elongation reactions to produce linear alpha-1,4-glucans. Catalyzes the reaction between ATP and alpha-D-glucose 1-phosphate (G1P) to produce pyrophosphate and ADP-Glc.
  Evidence for the pathway: by sequence model
Member: Maltokinase, gene mak (Mmcs_5120), UniProt Q1B1L0, EC 2.7.1.175
  D-maltose + ATP = alpha-maltose 1-phosphate + ADP + H(+) [RHEA:31915]
  Function: Catalyzes the ATP-dependent phosphorylation of maltose to maltose 1-phosphate. Is involved in a branched alpha-glucan biosynthetic pathway from trehalose, together with TreS, GlgE and GlgB (By similarity).
